RHEA:66576: 4-isopropylphenol + 3'-phosphoadenylyl sulfate = 4-isopropylphenyl sulfate + adenosine 3',5'-bisphosphate + H(+)

Left side:
- 4-isopropylphenol: CHEBI:167172; formula C9H12O, charge 0; SMILES CC(C)c1ccc(O)cc1
- 3'-phosphoadenylyl sulfate [3'-phosphonato-5'-adenylyl sulfate(4−)]: CHEBI:58339; formula C10H11N5O13P2S, charge -4; SMILES Nc1ncnc2c1ncn2[C@@H]1O[C@H](COP(=O)([O-])OS(=O)(=O)[O-])[C@@H](OP(=O)([O-])[O-])[C@H]1O
Right side:
- 4-isopropylphenyl sulfate [4-isopropylphenyl sulfate(1−)]: CHEBI:167173; formula C9H11O4S, charge -1; SMILES CC(C)c1ccc(OS(=O)(=O)[O-])cc1
- adenosine 3',5'-bisphosphate [adenosine 3',5'-bismonophosphate(4−)]: CHEBI:58343; formula C10H11N5O10P2, charge -4; SMILES Nc1ncnc2c1ncn2[C@@H]1O[C@H](COP(=O)([O-])[O-])[C@@H](OP(=O)([O-])[O-])[C@H]1O
- H(+) [hydron]: CHEBI:15378; formula H, charge 1; SMILES [H+]
Reaction SMILES (left to right): CC(C)C1=CC=C(O)C=C1.NC1=NC=NC2=C1N=CN2[C@@H]1O[C@H](COP(=O)([O-])OS(=O)(=O)[O-])[C@@H](OP(=O)([O-])[O-])[C@H]1O>>CC(C)C1=CC=C(OS(=O)(=O)[O-])C=C1.NC1=NC=NC2=C1N=CN2[C@@H]1O[C@H](COP(=O)([O-])[O-])[C@@H](OP(=O)([O-])[O-])[C@H]1O.[H+]
Status: approved, chemically balanced.
Gene Ontology function: GO:0004062 aryl sulfotransferase activity
Specific form of: a phenol + 3'-phosphoadenylyl sulfate = an aryl sulfate + adenosine 3',5'-bisphosphate + H(+) (RHEA:12164)

Enzymes curated in Swiss-Prot (1 proteins, 1 organisms):
- Caenorhabditis elegans: ssu-1, Sulfotransferase ssu-1 (Q9U2Z2; experimental; PMID:16567400)

Literature: PMID:16567400
